A biochemical reaction

Equation
trans,trans-Farnesyl diphosphate + H2O <=> (1E,4S,5E,7R)-Germacra-1(10),5-dien-11-ol + Diphosphate

Compounds
  H2O (C00001, H2O)
  Diphosphate (C00013, H4P2O7)
  trans,trans-Farnesyl diphosphate (C00448, C15H28O7P2)
  (1E,4S,5E,7R)-Germacra-1(10),5-dien-11-ol (C16143, C15H26O)

Substrate-product pairs
  trans,trans-Farnesyl diphosphate / (1E,4S,5E,7R)-Germacra-1(10),5-dien-11-ol (RC01832)

Pathways
  Sesquiterpenoid and triterpenoid biosynthesis (map00909)
  Metabolic pathways (map01100)
  Biosynthesis of secondary metabolites (map01110)

The reaction described above: 2-trans,6-trans-farnesyl-diphosphate diphosphate-lyase [(1E,4S,5E,7R)-germacra-1(10),5-dien-11-ol-forming]
KEGG reaction R07647

Enzymes
  germacradienol synthase (EC 4.2.3.22)

Orthologs
  germacradienol/geosmin synthase (cyc2, K10187)

Cross-references
  RHEA: 22439
